# XK
Organism: Homo sapiens
Identifier: P51811
Protein name: Endoplasmic reticulum membrane adapter protein XK

Regulation collected from pathway and interaction resources:
CSNK2A1 (Casein kinase II subunit alpha) acts on XK [HPRD, PhosphoPoint, PhosphoSite, phosphoELM; PMID 9647734]
CSNK2A2 (Casein kinase II subunit alpha') acts on XK [PhosphoPoint, PhosphoSite, phosphoELM; PMID 9647734]
PRKCA (Protein kinase C alpha type) acts on XK [HPRD, PhosphoPoint, phosphoELM; PMID 9647734]
Signalling regulators without a cited paper, each acts on XK: PRKCB, PRKCD, PRKCE, PRKCG [HPRD, phosphoELM]
Phosphorylation at Ser63 by PRKCA [HPRD, phosphoELM]; PRKCB [HPRD, phosphoELM]; PRKCG [HPRD, phosphoELM]; PRKCD [HPRD, phosphoELM]; PRKCE [HPRD, phosphoELM]
Phosphorylation at Ser383 by CSNK2A1 [KEA, phosphoELM; PMID 9647734]; CSNK2A2 [KEA, phosphoELM; PMID 9647734]
Binding partners, no direction known: KEL [HINT, HPRD, SPIKE; PMID 10556484, 9647734, 16189514]

Intercellular roles and location: intracellular, transmembrane, transporter